RHEA:11840: benzaldehyde dehydrogenase (NAD(+))

Enzyme classification: EC 1.2.1.28, benzaldehyde dehydrogenase (NAD(+))
Equation: benzaldehyde + NAD(+) + H2O = benzoate + NADH + 2 H(+)
Left side:
- benzaldehyde: CHEBI:17169; formula C7H6O, charge 0; SMILES O=Cc1ccccc1
- NAD(+) [NAD(1−)]: CHEBI:57540; formula C21H26N7O14P2, charge -1; SMILES NC(=O)c1ccc[n+]([C@@H]2O[C@H](COP(=O)([O-])OP(=O)([O-])OC[C@H]3O[C@@H](n4cnc5c(N)ncnc54)[C@H](O)[C@@H]3O)[C@@H](O)[C@H]2O)c1
- H2O [water]: CHEBI:15377; formula H2O, charge 0; SMILES O
Right side:
- benzoate: CHEBI:16150; formula C7H5O2, charge -1; SMILES O=C([O-])c1ccccc1
- NADH [NADH(2−)]: CHEBI:57945; formula C21H27N7O14P2, charge -2; SMILES NC(=O)C1=CN([C@@H]2O[C@H](COP(=O)([O-])OP(=O)([O-])OC[C@H]3O[C@@H](n4cnc5c(N)ncnc54)[C@H](O)[C@@H]3O)[C@@H](O)[C@H]2O)C=CC1
- 2 x H(+) [hydron]: CHEBI:15378; formula H, charge 1; SMILES [H+]
Reaction SMILES (left to right): [H]C(=O)C1=CC=CC=C1.NC(=O)C1=CC=C[N+]([C@@H]2O[C@H](COP(=O)([O-])OP(=O)([O-])OC[C@H]3O[C@@H](N4C=NC5=C4N=CN=C5N)[C@H](O)[C@@H]3O)[C@@H](O)[C@H]2O)=C1.[H]O[H]>>O=C([O-])C1=CC=CC=C1.NC(=O)C1=CN([C@@H]2O[C@H](COP(=O)([O-])OP(=O)([O-])OC[C@H]3O[C@@H](N4C=NC5=C4N=CN=C5N)[C@H](O)[C@@H]3O)[C@@H](O)[C@H]2O)C=CC1.[H+].[H+]
Status: approved, chemically balanced.
Gene Ontology function: GO:0018479 benzaldehyde dehydrogenase (NAD+) activity
Cross-references: MetaCyc BENZALDEHYDE-DEHYDROGENASE-NAD%2b-RXN; KEGG R01419
Specific form of: an aromatic aldehyde + NAD(+) + H2O = an aromatic carboxylate + NADH + 2 H(+) (RHEA:11804)

Enzymes curated in Swiss-Prot (32 proteins, 18 organisms):
- Antirrhinum majus (Garden snapdragon): BALDH, Benzaldehyde dehydrogenase, mitochondrial (C7A2A0; physiological direction left-to-right; experimental; PMID:19292760)
- Aromatoleum aromaticum (strain DSM 19018 / LMG 30748 / EbN1) (Azoarcus sp. (strain EbN1)): aorB, Aldehyde oxidoreductase tungsten-binding subunit AorB (Q5P143; experimental; PMID:30766522, PMID:37267359)
- Bacillus subtilis (strain 168): yfmT, Benzaldehyde dehydrogenase YfmT (O06478; experimental; PMID:26658822)
- Escherichia coli (strain K12): puuC, Gamma-glutamyl-gamma-aminobutyraldehyde dehydrogenase (P23883; experimental; PMID:18668238)
- Homo sapiens (Human): ALDH1A1, Aldehyde dehydrogenase 1A1 (P00352; physiological direction left-to-right; experimental; PMID:17175089, PMID:19296407); ALDH1B1, Aldehyde dehydrogenase family 1 member B1, mitochondrial (P30837; physiological direction left-to-right; experimental; PMID:20616185); ALDH3A1, Aldehyde dehydrogenase 3A1 (P30838; physiological direction left-to-right; experimental; PMID:1737758); ALDH3B1, Aldehyde dehydrogenase family 3 member B1 (P43353; physiological direction left-to-right; experimental; PMID:17382292)
- Acinetobacter guillouiae (Acinetobacter genomosp. 11): Benzaldehyde dehydrogenase [NAD(+)] I (P46365); Benzaldehyde dehydrogenase [NAD(+)] II (P46366)
- Bos taurus (Bovine): ALDH3A1, Aldehyde dehydrogenase 3A1 (P30907; physiological direction left-to-right; by similarity); ALDH1A1, Aldehyde dehydrogenase 1A1 (P48644; physiological direction left-to-right; by similarity); ALDH1B1, Aldehyde dehydrogenase family 1 member B1, mitochondrial (P52476; physiological direction left-to-right; by similarity); ALDH3B1, Aldehyde dehydrogenase family 3 member B1 (Q1JPA0; physiological direction left-to-right; by similarity)
- Canis lupus familiaris (Dog) (Canis familiaris): ALDH3A1, Aldehyde dehydrogenase 3A1 (A3RF36; physiological direction left-to-right; by similarity)
- Equus caballus (Horse): ALDH1A1, Aldehyde dehydrogenase 1A1 (P15437; physiological direction left-to-right; by similarity)
- Gallus gallus (Chicken): ALDH1A1, Aldehyde dehydrogenase 1A1 (P27463; physiological direction left-to-right; by similarity)
- Macaca fascicularis (Crab-eating macaque) (Cynomolgus monkey): ALDH1A1, Aldehyde dehydrogenase 1A1 (Q8HYE4; physiological direction left-to-right; by similarity)
- Mesocricetus auratus (Golden hamster): ALDH1A1, Aldehyde dehydrogenase 1A1 (P86886; physiological direction left-to-right; by similarity)
- Mus musculus (Mouse): Aldh1a1, Aldehyde dehydrogenase 1A1 (P24549; physiological direction left-to-right; by similarity); Aldh3a1, Aldehyde dehydrogenase 3A1 (P47739; physiological direction left-to-right; by similarity); Aldh3b1, Aldehyde dehydrogenase family 3 member B1 (Q80VQ0; physiological direction left-to-right; by similarity); Aldh1b1, Aldehyde dehydrogenase family 1 member B1, mitochondrial (Q9CZS1; physiological direction left-to-right; by similarity)
- Oryctolagus cuniculus (Rabbit): ALDH1A1, Aldehyde dehydrogenase 1A1 (Q8MI17; physiological direction left-to-right; by similarity)
- Ovis aries (Sheep): ALDH1A1, Aldehyde dehydrogenase 1A1 (P51977; physiological direction left-to-right; by similarity)
- Pongo abelii (Sumatran orangutan) (Pongo pygmaeus abelii): ALDH1B1, Aldehyde dehydrogenase family 1 member B1, mitochondrial (Q5R6B5; physiological direction left-to-right; by similarity)
- Pseudomonas putida (Arthrobacter siderocapsulatus): xylC, Benzaldehyde dehydrogenase [NAD(+)] (P43503); mdlD, NAD(P)-dependent benzaldehyde dehydrogenase (Q84DC3)
- Rattus norvegicus (Rat): Aldh3a1, Aldehyde dehydrogenase 3A1 (P11883; physiological direction left-to-right; by similarity); Aldh1a1, Aldehyde dehydrogenase 1A1 (P51647; physiological direction left-to-right; by similarity); Aldh3b1, Aldehyde dehydrogenase family 3 member B1 (Q5XI42; physiological direction left-to-right; by similarity); Aldh1b1, Aldehyde dehydrogenase family 1 member B1, mitochondrial (Q66HF8; physiological direction left-to-right; by similarity)

Literature: PMID:19297586, PMID:9555884
